ARF4: innate immunity interactions
Curated in InnateDB. Organism: Homo sapiens.

- ARF4 physically associates with RCHY1 (physical association). pull down, epithelial cell, embryonic kidney cell line, PMID 21988832